TNFA/TNFR2 immune checkpoint signaling pathway could be used to target different aspects of tumor cells micro environment
The TNF/TNFR2 signaling pathway is a key regulatory factor in endothelial progenitor cell immunosuppressive effect. Sina Naserian, et al. Cell Commun Signal. 2020;18:94. PMC7298859, F7

TNFα/TNFR2 immune checkpoint signaling pathway could be used to target different aspects of tumor cells micro environment. This schematic depicts three different possibilities which tumor cells use to recruit/interact with other cells to escape from host immune response and to create highly angiogenic and immunosuppressive microenvironment. Targeting TNFα/TNFR2 axis could first, inhibit Tregs and the consequent immunosuppression. Second, it interrupts tumor survival and proliferation. Third, it hampers angiogenesis and immunosuppression by EPCs. TCR = T Cell Receptor, MHC = Major Histocompatibility Complex, PD1 = Programmed cell death protein 1, PDL1/L2 = Programmed Death-ligand 1, and 2, CTLA-4 = Cytotoxic T-Lymphocyte-Associated protein 4

Text mining of the figure suggests these Homo sapiens genes: TNF, CD86, CD80
